6-O-methyl-N-deacetylisoipecoside (cpd35314) in ModelSEED biochemistry

formula C26H36NO11, charge 1, mass 538.57; SMILES C=C[C@H]1[C@H](O[C@@H]2O[C@H](CO)[C@@H](O)[C@H](O)[C@H]2O)OC=C(C(=O)OC)[C@H]1C[C@@H]1[NH2+]CCc2cc(OC)c(O)cc21; InChIKey BAMBZZTUDRDYEE-QIAPLWSDSA-O

MetaCyc CPD-14812

Formed in:
- S-Adenosyl-L-methionine + Deacetylisoipecoside <=> S-Adenosyl-homocysteine + H+ + 6-O-methyl-N-deacetylisoipecoside (rxn46493)
Consumed in:
- H2O + 6-O-methyl-N-deacetylisoipecoside => D-Glucose + 6-O-methyl-N-deacetylisoipecoside aglycon (rxn44154)